MNXR203829: reaction in the MetaNetX namespace

Reaction: beta-D-Gal-(1->4)-beta-D-GlcNAc-(1->2)-alpha-D-Man-(1->3)-[beta-D-Gal-(1->4)-beta-D-GlcNAc-(1->2)-alpha-D-Man-(1->6)]-beta-D-Man-(1->4)-beta-D-GlcNAc + an N(4)-{alpha-L-Fuc-(1->6)-beta-D-GlcNAc}-L-asparaginyl-[protein] = an N(4)-{beta-D-Gal-(1->4)-beta-D-GlcNAc-(1->2)-alpha-D-Man-(1->3)-[beta-D-Gal-(1->4)-beta-D-GlcNAc-(1->2)-alpha-D-Man-(1->6)]-beta-D-Man-(1->4)-beta-D-GlcNAc-(1->4)-[alpha-L-Fuc-(1->6)]-beta-D-GlcNAc}-L-asparaginyl-[protein] + H2O
Not balanced or not checked.

The same reaction in each source database:
- Rhea 84003: an N(4)-{beta-D-Gal-(1->4)-beta-D-GlcNAc-(1->2)-alpha-D-Man-(1->3)-[beta-D-Gal-(1->4)-beta-D-GlcNAc-(1->2)-alpha-D-Man-(1->6)]-beta-D-Man-(1->4)-beta-D-GlcNAc-(1->4)-[alpha-L-Fuc-(1->6)]-beta-D-GlcNAc}-L-asparaginyl-[protein] + H2O = beta-D-Gal-(1->4)-beta-D-GlcNAc-(1->2)-alpha-D-Man-(1->3)-[beta-D-Gal-(1->4)-beta-D-GlcNAc-(1->2)-alpha-D-Man-(1->6)]-beta-D-Man-(1->4)-beta-D-GlcNAc + an N(4)-{alpha-L-Fuc-(1->6)-beta-D-GlcNAc}-L-asparaginyl-[protein]
